MNXR204025: reaction in the MetaNetX namespace

Reaction: 5-amino-2-hydroxybenzoate [side 1] = 5-amino-2-hydroxybenzoate [side 2]
Mass and charge balanced. Transport between compartments.
Compounds:
- 5-amino-2-hydroxybenzoate (MNXM19283; chebi:20551), C7H6NO3, charge -1, SMILES NC1=CC=C(O)C(C(=O)[O-])=C1

The same reaction in each source database:
- VMH 5ASAp: 5-Aminosalicylic Acid (Mesalamine) [extracellular] => 5-Aminosalicylic Acid (Mesalamine) [cytosol]
- VMH 5ASAppp: 5-Aminosalicylic Acid (Mesalamine) [periplasm] => 5-Aminosalicylic Acid (Mesalamine) [cytosol]
- VMH 5ASAtex: 5-Aminosalicylic Acid (Mesalamine) [extracellular] => 5-Aminosalicylic Acid (Mesalamine) [periplasm]
